Type: protein
Organism: Homo sapiens

Targets:
[this protein] up-regulates EPHA1 by binding. PMID 9330863, PMID 9576626
[this protein] up-regulates EPHA2 by binding. PMID 9330863, PMID 9576626
[this protein] up-regulates EPHA3 by binding. PMID 9330863, PMID 9576626
[this protein] up-regulates EPHA4 by binding. PMID 9576626, PMID 9330863
[this protein] up-regulates EPHA5 by binding. PMID 9576626
[this protein] up-regulates EPHA6 by binding. PMID 9576626
[this protein] up-regulates EPHA7 by binding. PMID 9576626
[this protein] up-regulates EPHA8 by binding. PMID 9576626, PMID 17420126

Regulator: EFNA1
Identifier: P20827
Protein name: Ephrin-A1